# Gfo/Idh/MocA
Organism: Homo sapiens
Source: UniProt family, family

Members (4):
BLVRA, DHDH, GFOD1, GFOD2